Operon: kdgR to kdgT operon
Species: Bacillus subtilis 168
Database: SubtiWiki

Genes in order:
1. kdgR (BSU_22120): transcriptional repressor of the pectin utilization operon (LacI family)
2. kdgK (BSU_22110): 2-dehydro-3-deoxygluconokinase
3. kdgA (BSU_22100): 2-dehydro-3-deoxy-phosphogluconate aldolase
4. kdgT (BSU_22090): 2-keto-3-deoxygluconate permease

Repressed by: ccpA, kdgR
Sigma factor: sigA
